MNXR136367: Glutamyl-tRNA synthetase (Gln)

Reaction: diphosphate (MNXM11) + AMP (MNXM728294) = ATP (MNXM3) + a tRNAGln (MNXM71) + L-glutamate (MNXM741173)
Not balanced or not checked.
Compounds:
- diphosphate (MNXM11; chebi:33019), HO7P2, charge -3, SMILES [H]OP(=O)([O-])OP(=O)([O-])[O-]
- AMP (MNXM728294; chebi:456215), C10H12N5O7P, charge -2, SMILES NC1=NC=NC2=C1N=CN2[C@@H]1O[C@H](COP(=O)([O-])[O-])[C@@H](O)[C@H]1O
- ATP (MNXM3; chebi:30616), C10H12N5O13P3, charge -4, SMILES NC1=NC=NC2=C1N=CN2[C@@H]1O[C@H](COP(=O)([O-])OP(=O)([O-])OP(=O)([O-])[O-])[C@@H](O)[C@H]1O
- a tRNAGln (MNXM71; metacycM:GLN-tRNAs), C28H34N11O21P3*, charge -3, SMILES [*]OP(=O)([O-])OC[C@H]1O[C@@H](N2C=CC(N)=NC2=O)[C@H](O)[C@@H]1OP(=O)([O-])OC[C@H]1O[C@@H](N2C=CC(N)=NC2=O)[C@H](O)[C@@H]1OP(=O)([O-])OC[C@H]1O[C@@H](N2C=NC3=C(N)N=CN=C32)[C@H](O)[C@@H]1O
- L-glutamate (MNXM741173; chebi:29985), C5H8NO4, charge -1, SMILES [NH3+][C@@H](CCC(=O)[O-])C(=O)[O-]

The same reaction in each source database:
- ModelSEED rxn10536 (Glutamyl-tRNA synthetase (Gln)): ATP + L-Glutamate + tRNA(Gln) = PPi + AMP
